ADRA1A-MTNR1B complex
Homo sapiens, CORUM

Alpha1-adreno- and melatonin receptors form functional complexes in which the C-terminal tail of the adrenoceptor plays a role. Activation of alpha1-adrenoceptors in these complexes did not lead to cytosolic Ca2+ increases, suggesting Gs instead of Gq coupling is involved (PMID: 31901203).

Synonyms: ADRA1A-MT2 complex
Functions: G protein-coupled receptor signaling pathway; adrenergic receptor signaling pathway
Disease: The number of the alpha1-adreno- and melatonin receptor heterocomplexes significantly decreased in models of glaucoma and, importantly, in human samples from glaucoma patients. This has led to hypothesize that melatonin, a hypotensive agent, plus blockade of alpha1-adrenoceptors could normalize pressure in glaucoma. Co-instillation of melatonin and prazosin, an alpha1-adrenoceptor antagonist, resulted in long-term decreases in intraocular pressure (IOP) in a well-established animal model of glaucoma (PMID: 31901203).
Cell line: HEK-293T cells
Purification: fluorescent resonance energy transfer
Reference: PMID 31901203

Subunits (2):
- ADRA1A (adrenoceptor alpha 1A): Alpha-1A adrenergic receptor
- MTNR1B (melatonin receptor 1B): Melatonin receptor type 1B
